Curated chemical-gene interactions, Comparative Toxicogenomics Database
Organism: Mus musculus

The compound results in increased expression of protein:
- Tnf (PMID 9574806)

Interactions in context:
- [Benzene results in increased activity of CYP2E1 protein] which results in increased metabolism of the compound (PMID 9817075)
- dihydroxyethyldithiocarbamate inhibits the reaction [[Benzene results in increased activity of CYP2E1 protein] which results in increased metabolism of the compound] (PMID 9817075)
- cyclohexanone promotes the reaction [the compound results in increased activity of GLUD1 protein] (PMID 2554539)
- methylethyl ketone promotes the reaction [the compound results in increased activity of GLUD1 protein] (PMID 2554539)
- methyl isobutyl ketone promotes the reaction [the compound results in increased activity of GLUD1 protein] (PMID 2554539)

Compound: 2-dichlorobenzene (MeSH C004726)
